# PPP2CB
Organism: Homo sapiens
Modification: dephosphorylation
Protein name: Serine/threonine-protein phosphatase 2A catalytic subunit beta isoform

Substrates and sites (the sources may list a subunit or partner of the modifying enzyme):
1. AKT3: Thr305 [DEPOD, SIGNOR; PMID 18160256]; Thr309 [SIGNOR; PMID 18160256]; Ser472 [DEPOD, SIGNOR; PMID 18160256]
2. ATM: Ser1981 [DEPOD, SIGNOR; PMID 15510216]
3. BCL2: Ser87 [DEPOD, SIGNOR; PMID 15225643, 9852076]
4. CARD11: Ser644 [DEPOD, SIGNOR; PMID 21157432]
5. CASP3: Ser150 [DEPOD; PMID 15569672]
6. CDK2: Thr160 [DEPOD; PMID 7569954]
7. CHEK1: Ser317 [DEPOD, SIGNOR; PMID 17015476]; Ser345 [DEPOD, SIGNOR; PMID 17015476]
8. CHEK2: Thr68 [DEPOD, SIGNOR; PMID 15380617, 16596250]
9. ELF1: Thr231 [DEPOD, SIGNOR; PMID 18714041]
10. GAD1: Thr91 [DEPOD; PMID 15147202]
11. H2AX: Ser140 [DEPOD; PMID 16310392]
12. H3C3: Ser11 [DEPOD; PMID 15880462]
13. HDAC7: Ser155 [DEPOD, SIGNOR; PMID 18339811]; Ser181 [DEPOD, SIGNOR; PMID 18339811]; Ser321 [DEPOD; PMID 18339811]; Ser358 [SIGNOR; PMID 18339811]; Ser449 [DEPOD; PMID 18339811]; Ser486 [SIGNOR; PMID 18339811]
14. IKBKB: Ser177 [SIGNOR; PMID 19607706]; Ser181 [DEPOD, SIGNOR; PMID 17188031, 19607706]
15. IL6ST: Ser782 [DEPOD; PMID 15786731]
16. ITGB1: Thr788 [DEPOD; PMID 10896784, 14660602]; Thr789 [DEPOD; PMID 10896784, 14660602]
17. KRT8: Ser432 [DEPOD, SIGNOR; PMID 16554440]
18. MAP3K7: Thr187 [DEPOD; PMID 17079228]
19. MAPK1: Thr185 [SIGNOR; PMID 7780739]
20. MAPK14: Thr180 [DEPOD; PMID 12297294, 12548554]
21. MAPT: Ser144 [HPRD; PMID 12435421, 1330687]; Ser198 [DEPOD; PMID 10464280, 12435421, 1330687, 16262633, 8982166]; Ser199 [DEPOD; PMID 10464280, 12435421, 1330687, 16262633, 8982166]; Ser202 [DEPOD, HPRD; PMID 10464280, 12435421, 1330687, 16262633, 8982166]; Thr205 [DEPOD; PMID 10464280, 12435421, 1330687, 16262633, 8982166]; Thr212 [DEPOD; PMID 10464280, 12435421, 1330687, 16262633, 8982166]; Ser214 [DEPOD; PMID 10464280, 12435421, 1330687, 16262633, 8982166]; Ser235 [DEPOD; PMID 10464280, 12435421, 1330687, 16262633, 8982166]; Ser262 [DEPOD; PMID 10464280, 12435421, 1330687, 16262633, 8982166]; Ser396 [DEPOD; PMID 10464280, 12435421, 1330687, 16262633, 8982166]; Ser404 [DEPOD; PMID 10464280, 12435421, 1330687, 16262633, 8982166]; Ser409 [DEPOD; PMID 10464280, 12435421, 1330687, 16262633, 8982166]; Ser519 [HPRD; PMID 12435421, 1330687]
22. MDM2: Thr216 [SIGNOR; PMID 11983168]
23. MID1: Ser96 [HPRD; PMID 11371618]
24. MYC: Ser62 [SIGNOR; PMID 16987807]
25. PACS1: Ser278 [DEPOD; PMID 14633983]
26. PAK1: Ser57 [SIGNOR; PMID 18586681]; Ser199 [SIGNOR; PMID 18586681]; Thr423 [SIGNOR; PMID 18586681]
27. PPP1R1A: Ser67 [SIGNOR; PMID 11278334]
28. PRKCB: Thr500 [SIGNOR; PMID 8749392]; Thr641 [SIGNOR; PMID 8749392]; Ser660 [SIGNOR; PMID 15880462]; Ser661 [HPRD; PMID 8749392]
29. PRKCD: Thr507 [DEPOD, SIGNOR; PMID 11959144]; Ser645 [DEPOD, SIGNOR; PMID 11959144]; Ser664 [DEPOD, SIGNOR; PMID 11959144]
30. RACGAP1: Ser387 [DEPOD; PMID 18201571]; Thr588 [DEPOD; PMID 18201571]
31. RALA: Ser183 [SIGNOR; PMID 17540176]; Ser194 [SIGNOR; PMID 17540176]
32. SNCA: Ser129 [DEPOD, SIGNOR; PMID 21562258]
33. SPHK1: Ser225 [DEPOD; PMID 18852266]
34. STK3: Thr180 [DEPOD; PMID 21199877]
35. STK4: Thr183 [DEPOD; PMID 21199877]
36. TP53: Ser37 [DEPOD, SIGNOR; PMID 14712210, 17245430, 1848668]; Ser46 [DEPOD; PMID 14712210, 17245430, 1848668]; Thr55 [DEPOD, SIGNOR; PMID 14712210, 17245430, 1848668]
37. TRAF2: Thr117 [SIGNOR; PMID 17188031]